Curated chemical-gene interactions, Comparative Toxicogenomics Database
Organism: Macaca mulatta

The compound results in increased expression of protein:
- PRL (PMID 21843009)

Interactions in context:
- [Estradiol co-treated with Progesterone] affects the reaction [SLC6A4 promoter polymorphism affects the reaction [the compound results in increased expression of PRL protein]] (PMID 21843009)
- SLC6A4 promoter affects the reaction [the compound results in increased expression of PRL protein] (PMID 21843009)
- SLC6A4 promoter polymorphism affects the reaction [the compound results in increased expression of PRL protein] (PMID 21843009)

Compound: Citalopram (MeSH D015283)
